Organism: Homo sapiens
Source: CollecTRI
Content: signed transcription factor to target gene interactions collected from curated and text-mined resources

Activated targets (2):
- CCAR1 (cell division cycle and apoptosis regulator 1): ExTRI, NTNU curated; PMID 23975424
- RRM1 (ribonucleotide reductase catalytic subunit M1): ExTRI, NTNU curated; PMID 17003378

Repressed targets (1):
- TOR1A (torsin family 1 member A): ExTRI, GEREDB, GOA; PMID 20976771

Transcription factor: THAP1 (THAP domain containing 1)
